Reaction: a tetrahydrofolate (MNXM13027) + (+)-sesamin (MNXM725948) = (+)-sesamin monocatechol (MNXM169452)
Not balanced or not checked.
Compounds:
- a tetrahydrofolate (MNXM13027; metacycM:THF-GLU-N), C19H21N7O5*, charge -1, SMILES [*]C(=O)CC[C@H](NC(=O)C1=CC=C(NC[C@H]2CNC3=C(N2)C(=O)NC(N)=N3)C=C1)C(=O)[O-]
- (+)-sesamin (MNXM725948; chebi:66470), C20H18O6, charge 0, SMILES C1=CC2=C(C=C1[C@H]1OC[C@H]3[C@@H]1CO[C@@H]3C1=CC3=C(C=C1)OCO3)OCO2
- (+)-sesamin monocatechol (MNXM169452; chebi:136542), C19H18O6, charge 0, SMILES OC1=CC=C([C@H]2OC[C@H]3[C@@H]2CO[C@@H]3C2=CC=C3OCOC3=C2)C=C1O

The same reaction in each source database:
- ModelSEED: (+)-sesamin + THF-GLU-N = (+)-demethylpiperitol

Names: sesamin methylene transferase
EC numbers: 2.1.5.1 (sesamin methylene transferase)
Source identifiers: ModelSEED rxn42658
MetaNetX MNXR184737
